mir181a-1 (ZFIN:ZDB-MIRNAG-041217-12)
GO-CAM causal activity model. Organism: Danio rerio.

Annotated activities:
- mir181a-1 has no recorded molecular function [no data found: GO_REF:0000015]
- mir181a-1 acts causally upstream of or within miRNA-mediated post-transcriptional gene silencing [author statement without traceable support: PMID 12624257]
Other statements:
- mir181a-1 has no recorded location [no data found: GO_REF:0000015]